BCAN
Organism: Homo sapiens
Identifier: Q96GW7
Protein name: Brevican core protein

Regulation collected from pathway and interaction resources:
AR (Androgen receptor) regulates transcription of BCAN [HTRIdb; PMID 20610535]
Binding partners, no direction known: FBLN2 [HPRD, SPIKE; PMID 11038354, 16713569]; MMP1 [HPRD, SPIKE; PMID 10986281, 16189514]; MMP2 [HPRD, SPIKE; PMID 10986281, 16189514]; MMP7 [HPRD, SPIKE; PMID 10986281, 16189514]

Intercellular roles and location: cell surface, ecm, extracellular, intracellular, ligand, plasma membrane peripheral, secreted